ABC-type D-allose transporter
EC 7.5.2.8
Class: Translocases > Catalysing the translocation of carbohydrates and their derivatives > Linked to the hydrolysis of a nucleoside triphosphate
Systematic name: ATP phosphohydrolase (ABC-type, D-allose-importing)
Also called: D-allose transporting ATPase; D-allose ABC transporter; alsBAC (gene names)

## Reaction
- ATP + H2O + D-allose-[allose-binding protein][side 1] = ADP + phosphate + D-allose[side 2] + [allose-binding protein][side 1]

## Substrates
- ATP; H2O; D-allose-[allose-binding protein][side 1]

## Products
- ADP; phosphate; D-allose[side 2]; [allose-binding protein][side 1]

## Comment
- ATP-binding cassette (ABC) type transporter, characterized by the presence of two similar ATP-binding domains/proteins and two integral membrane domains/proteins. The enzyme from the bacterium Escherichia coli interacts with an extracytoplasmic substrate binding protein and mediates the high affinity uptake of D-allose, which can be used by the bacterium as a sole carbon source.

## Orthologs
- D-allose transport system ATP-binding protein (alsA, K10551): E. coli alsA

## History
- EC 7.5.2.8 created 2019

## References
- Kim C et al. The D-allose operon of Escherichia coli K-12. J Bacteriol 179:7631-7 (1997) PMID:9401019
